Ligand: compound 2c [PMID: 24900538]
Type: synthetic organic

Targets:
ABL proto-oncogene 1, non-receptor tyrosine kinase [ABL1] (inhibitor, inhibition; pIC50 8.9; human; PMID 24900538)
Bruton tyrosine kinase [BTK] (inhibitor, inhibition; pIC50 8.5; human; PMID 24900538)
FGR proto-oncogene, Src family tyrosine kinase [FGR] (inhibitor, inhibition; pIC50 8.7; human; PMID 24900538)
fibroblast growth factor receptor 1 [FGFR1] (inhibitor, inhibition; pIC50 8.1; human; PMID 24900538)
fms related receptor tyrosine kinase 3 [FLT3] (inhibitor, inhibition; pIC50 8.7; human; PMID 24900538)
neurotrophic receptor tyrosine kinase 1 [NTRK1] (inhibitor, inhibition; pIC50 8.9; human; PMID 24900538)
phosphorylase kinase catalytic subunit gamma 2 [PHKG2] (inhibitor, inhibition; pIC50 8.2; human; PMID 24900538)
salt inducible kinase 1 [SIK1] (inhibitor, inhibition; pIC50 8.3; human; PMID 24900538)
testis specific serine kinase 2 [TSSK2] (inhibitor, inhibition; pIC50 7.5; human; PMID 24900538)
WNK lysine deficient protein kinase 3 [WNK3] (inhibitor, inhibition; pIC50 7.0; human; PMID 24900538)